An enzyme

[Reaction]
  cyclo(L-leucyl-L-leucyl) + 6 reduced ferredoxin + 3 O2 = pulcherriminic acid + 6 oxidized ferredoxin + 4 H2O

[Reactions in KEGG]
  Cyclo(L-leucyl-L-leucyl) + 6 Reduced ferredoxin + 3 Oxygen <=> Pulcherriminic acid + 6 Oxidized ferredoxin + 4 H2O (R10322)

[Substrates]
  cyclo(L-leucyl-L-leucyl); reduced ferredoxin; O2

[Products]
  pulcherriminic acid; oxidized ferredoxin; H2O

Name of this enzyme: pulcherriminic acid synthase
EC 1.14.15.13
Class: Oxidoreductases > Acting on paired donors, with incorporation or reduction of molecular oxygen > With reduced iron-sulfur protein as one donor, and incorporation of one atom of oxygen into the other donor
Systematic name: cyclo(L-leucyl-L-leucyl),reduced-ferredoxin:oxygen oxidoreductase (N-hydroxylating,aromatizing)
Also called: cyclo-L-leucyl-L-leucyl dipeptide oxidase; CYP134A1; CypX (ambiguous)

[Comment]
  A heme-thiolate (P-450) enzyme from the bacterium Bacillus subtilis. The order of events during the overall reaction is unknown. Pulcherrimic acid spontaneously forms an iron chelate with Fe(3+) to form the red pigment pulcherrimin [2].

[Orthologs]
  pulcherriminic acid synthase (CYP134A, cypX, K17474)

[History]
  EC 1.14.15.13 created 2013

[References]
  MacDonald JC. Biosynthesis of pulcherriminic acid. Biochem J 96:533-8 (1965) PMID:5837792
  Cryle MJ et al. Structural and biochemical characterization of the cytochrome P450 CypX (CYP134A1) from Bacillus subtilis: a cyclo-L-leucyl-L-leucyl dipeptide oxidase. Biochemistry 49:7282-96 (2010) PMID:20690619
